An enzyme

Reactions in KEGG
  11-Oxo-beta-amyrin + 3 Oxygen + 3 [Reduced NADPH---hemoprotein reductase] <=> Glycyrrhetinate + 3 [Oxidized NADPH---hemoprotein reductase] + 4 H2O (R10316)
  11-Oxo-beta-amyrin + Oxygen + [Reduced NADPH---hemoprotein reductase] <=> 30-Hydroxy-11-oxo-beta-amyrin + [Oxidized NADPH---hemoprotein reductase] + H2O (R10313)
  30-Hydroxy-11-oxo-beta-amyrin + Oxygen + [Reduced NADPH---hemoprotein reductase] <=> Glycyrrhetaldehyde + [Oxidized NADPH---hemoprotein reductase] + 2 H2O (R10314)
  Glycyrrhetaldehyde + Oxygen + [Reduced NADPH---hemoprotein reductase] <=> Glycyrrhetinate + [Oxidized NADPH---hemoprotein reductase] + H2O (R10315)

This enzyme is Transferred to 1.14.14.115.
EC 1.14.13.173
Class: Oxidoreductases > Acting on paired donors, with incorporation or reduction of molecular oxygen > With NADH or NADPH as one donor, and incorporation of one atom of oxygen into the other donor

Comment
  Transferred entry: 11-oxo-beta-amyrin 30-oxidase. Now EC 1.14.14.115, 11-oxo-beta-amyrin 30-oxidase.

History
  EC 1.14.13.173 created 2013, deleted 2018
